Organism: Homo sapiens
Source: CollecTRI2
Regulator class: candidate transcription cofactor
Content: signed links from curated resources and from text mining of abstracts (ExTRI2); counts in brackets are statements of an increase or a decrease

Activated targets (11):
- ATR (ATR checkpoint kinase): ExTRI2; PMID 35210823
- CCND1 (cyclin D1): ExTRI2; PMID 30241941
- EGFR (epidermal growth factor receptor): ExTRI2 (2 up, 0 down); PMID 37436074, 35459780
- HSPA7 (heat shock protein family A (Hsp70) member 7 (pseudogene)): ExTRI2; PMID 27206651
- ITGB2 (integrin subunit beta 2): ExTRI2 (2 up, 0 down); PMID 31200085
- KDM2A (lysine demethylase 2A): ExTRI2 (2 up, 0 down); PMID 31413816
- KDR (kinase insert domain receptor): ExTRI2; PMID 38016610
- NIPBL (NIPBL cohesin loading factor): ExTRI2; PMID 21784059
- PRDX6 (peroxiredoxin 6): ExTRI2 (2 up, 0 down); PMID 35659568
- RNPEP (arginyl aminopeptidase): ExTRI2; PMID 19468068
- TERF1 (telomeric repeat binding factor 1): ExTRI2; PMID 37598977

Repressed targets (31):
- ARHGAP24 (Rho GTPase activating protein 24): ExTRI2 (0 up, 2 down); PMID 34785774
- BAX (BCL2 associated X, apoptosis regulator): ExTRI2; PMID 24981246
- CACNA1C (calcium voltage-gated channel subunit alpha1 C): ExTRI2; PMID 27486162
- CCNA2 (cyclin A2): ExTRI2; PMID 25040935
- CDK6 (cyclin dependent kinase 6): ExTRI2; PMID 28193906
- CDKN1A (cyclin dependent kinase inhibitor 1A): ExTRI2 (0 up, 5 down); PMID 26333808, 28193906, 31502042, 29462646, 36577137
- CDKN1C (cyclin dependent kinase inhibitor 1C): ExTRI2; PMID 16061564
- CEBPD (CCAAT enhancer binding protein delta): ExTRI2; PMID 36577137
- FBP1 (fructose-bisphosphatase 1): ExTRI2 (0 up, 3 down); PMID 29678579
- FOS (Fos proto-oncogene, AP-1 transcription factor subunit): ExTRI2; PMID 25143809, 36894562
- GADD45A (growth arrest and DNA damage inducible alpha): ExTRI2; PMID 24981246
- GZMB (granzyme B): ExTRI2; PMID 28220815
- HBE1 (hemoglobin subunit epsilon 1): ExTRI2 (0 up, 3 down); PMID 28154185
- IFNG (interferon gamma): ExTRI2; PMID 28220815
- JUN (Jun proto-oncogene, AP-1 transcription factor subunit): ExTRI2; PMID 25143809
- NANOG (Nanog homeobox): ExTRI2; PMID 23748610
- NCOR2 (nuclear receptor corepressor 2): ExTRI2 (0 up, 3 down); PMID 29764865
- NOTCH1 (notch receptor 1): ExTRI2; PMID 36577137
- NOTCH3 (notch receptor 3): ExTRI2 (0 up, 2 down); PMID 29206900
- PAX3 (paired box 3): ExTRI2; PMID 16945326
- PCNA (proliferating cell nuclear antigen): ExTRI2; PMID 25040935
- PER2 (period circadian regulator 2): ExTRI2; PMID 24413057
- PRF1 (perforin 1): ExTRI2; PMID 28220815
- S100A8 (S100 calcium binding protein A8): ExTRI2; PMID 36577137
- SIRT1 (sirtuin 1): ExTRI2; PMID 28361889
- SMURF2 (SMAD specific E3 ubiquitin protein ligase 2): ExTRI2 (0 up, 2 down); PMID 35637952
- STUB1 (STIP1 homology and U-box containing protein 1): ExTRI2; PMID 35459780
- TP53 (tumor protein p53): ExTRI2 (1 up, 1 down); PMID 32203172, 32825184
- UBE2L3 (ubiquitin conjugating enzyme E2 L3): ExTRI2 (0 up, 5 down); PMID 32825184, 32203172
- ULBP3 (UL16 binding protein 3): ExTRI2; PMID 37664624
- ZBTB7A (zinc finger and BTB domain containing 7A): ExTRI2 (0 up, 3 down); PMID 29764865

Targets with no sign in the literature, given a negative sign by the database's default rules (15):
- AKAP9 (A-kinase anchoring protein 9): ExTRI2; PMID 34722422
- ALG10B (ALG10 alpha-1,2-glucosyltransferase B): ExTRI2; PMID 34722422
- AURKA (aurora kinase A): ExTRI2; PMID 20682043
- CAV3 (caveolin 3): ExTRI2; PMID 34722422
- CD40 (CD40 molecule): ExTRI2; PMID 36894562
- CD44 (CD44 molecule (IN blood group)): ExTRI2; PMID 21358630, 22961379
- EEF1A2 (eukaryotic translation elongation factor 1 alpha 2): ExTRI2; PMID 25118036
- FOXP3 (forkhead box P3): IntAct; PMID 25750932
- GAPDH (glyceraldehyde-3-phosphate dehydrogenase): ExTRI2; PMID 29208528
- IL1B (interleukin 1 beta): ExTRI2; PMID 30714144
- IL6 (interleukin 6): ExTRI2; PMID 30714144
- NCAPG (non-SMC condensin I complex subunit G): ExTRI2; PMID 37201048
- NPY (neuropeptide Y): ExTRI2; PMID 10260019
- SCN5A (sodium voltage-gated channel alpha subunit 5): ExTRI2; PMID 34722422
- TNF (tumor necrosis factor): ExTRI2; PMID 23936185

Regulator: CBX3 (chromobox 3)
